Organism: Saccharomyces cerevisiae S288C
Source: Gene Ontology annotations (SGD)

Targets (1):
- SKT5 (P34226), Skt5p: target of protein farnesyltransferase activity, direct assay, PMID 17142567

Protein: RAM2
Regulator gene: S000001502, bifunctional protein farnesyltransferase/protein geranylgeranyltransferase
